phosphatidylcholine 2-acylhydrolase
KEGG reaction R01317

Equation
Phosphatidylcholine + H2O <=> 1-Acyl-sn-glycero-3-phosphocholine + Arachidonate

Compounds
H2O (C00001, H2O)
Phosphatidylcholine (C00157, C10H18NO8PR2)
Arachidonate (C00219, C20H32O2)
1-Acyl-sn-glycero-3-phosphocholine (C04230, C9H20NO7PR)

Substrate-product pairs
Phosphatidylcholine / 1-Acyl-sn-glycero-3-phosphocholine (RC00037)
Phosphatidylcholine / Arachidonate (RC00094)

Pathways
Arachidonic acid metabolism (map00590)
Metabolic pathways (map01100)

Enzymes
phospholipase A2 (EC 3.1.1.4)

Orthologs
secretory phospholipase A2 (PLA2G, SPLA2, K01047): human PLA2G10BP, PLA2G2D, PLA2G2E, PLA2G2C, PLA2G3, PLA2G1B, PLA2G2A, PLA2G5, PLA2G2F, PLA2G12A, PLA2G10, PLA2G12B; Arabidopsis PLA2-ALPHA
phospholipase A1/A2 (pldA, K01058): E. coli pldA
phospholipase B1, membrane-associated (PLB1, PLB, K14621): human PLB1
TAG lipase / steryl ester hydrolase / phospholipase A2 / LPA acyltransferase (TGL4, K14674): budding yeast TGL4, TGL5; Arabidopsis SDP1-LIKE, SDP1
cytosolic phospholipase A2 (PLA2G4, CPLA2, K16342): human PLA2G4B, PLA2G4E, PLA2G4F, PLA2G4D, PLA2G4A, PLA2G4C, JMJD7-PLA2G4B
calcium-independent phospholipase A2 (PLA2G6, IPLA2, K16343): human PLA2G6
HRAS-like suppressor 3 (PLA2G16, K16817): human PLAAT3, PLAAT2
